CCDC85B: innate immunity interactions
Curated in InnateDB. Organism: Homo sapiens.

- C19orf25 interacts with CCDC85B (physical association). pull down, T cell, embryonic kidney cell line, PMID 16189514; affinity chromatography technology, PMID 16189514
- CHCHD3 interacts with CCDC85B (physical association). pull down, T cell, embryonic kidney cell line, PMID 16189514; affinity chromatography technology, PMID 16189514
- KRT17 interacts with CCDC85B (physical association). pull down, T cell, embryonic kidney cell line, PMID 16189514; affinity chromatography technology, PMID 16189514
- KRT6A interacts with CCDC85B (physical association). pull down, T cell, embryonic kidney cell line, PMID 16189514; affinity chromatography technology, PMID 16189514
- PKN1 interacts with CCDC85B (physical association). pull down, T cell, embryonic kidney cell line, PMID 16189514; affinity chromatography technology, PMID 16189514
- TCEANC interacts with CCDC85B (physical association). pull down, T cell, embryonic kidney cell line, PMID 16189514; affinity chromatography technology, PMID 16189514